Relations of Homo sapiens AGFG1 in Comparative Toxicogenomics Database, through Pathway Commons
Pathway Commons computed the links between genes from records about chemicals. Many just mean that two genes share a chemical or a treatment in the cited papers.

AGFG1 has its state changed by OGA.
AGFG1 is affected by 17beta-estradiol [PMID 22574217, 31614463]; CGP 52608 [PMID 28238834]; FR900359 [PMID 37730182]; Resveratrol [PMID 23557933]; aflatoxin B1 [PMID 27153756, 30157460]; aristolochic acid A [PMID 33212167]; atrazine [PMID 22378314, 25929836]; benzo[a]pyrene diol epoxide I [PMID 19150397]; bisphenol F [PMID 34186270]; caffeine [PMID 35688186]; cyclosporin A [PMID 20106945]; deoxynivalenol [PMID 31863870]; enzyme inhibitor [PMID 23301498]; ethyl methanesulfonate [PMID 23649840]; geldanamycin [PMID 26705709]; hexadecanoic acid [PMID 28073184]; ivermectin [PMID 32959892]; methyl methanesulfonate [PMID 23649840]; methylmercury chloride [PMID 23103053, 26272509]; paracetamol [PMID 21420995, 22230336, 29246445, 33387578]; piroxicam [PMID 21858171]; theophylline [PMID 18951874]; thimerosal [PMID 27188386]; trichostatin A [PMID 24935251, 26272509]; valproic acid [PMID 17292431, 23179753, 25979313, 29154799].
AGFG1 is affected by vorinostat [PMID 27188386].
AGFG1 is in a complex with RORA.